Pathway: dTTP biosynthesis
Organism: Marinomonas sp. (strain MWYL1)

Class: Pyrimidine metabolism

Member: Thymidylate synthase, gene thyA (Mmwyl1_3742), UniProt A6W1R4, EC 2.1.1.45
  dUMP + (6R)-5,10-methylene-5,6,7,8-tetrahydrofolate = 7,8-dihydrofolate + dTMP [RHEA:12104]
  Location: Cytoplasm
  Evidence for the pathway: by sequence model
